EC 3.6.3.33: vitamin B12-transporting ATPase (BRENDA)
Reaction: ATP + H2O + vitamin B12/out = ADP + phosphate + vitamin B12/in
Class: Hydrolases > Acting on acid anhydrides > Acting on acid anhydrides to catalyse transmembrane movement of substances
Synonyms: BtuCD, BtuCD vitamin B12 importer, BtuCD-BtuF, BtuCD-F, BtuF, Rv1819c, vitamin B12 importer, vitamin B12 transporter, Vitamin B12-transporting ATPase